SynGO synapse annotation of Erbb4
GO-CAM causal activity model. Organism: Mus musculus.
Rationale: Fig.1: "phosphorylated ErbB2 (green; K) and ErbB4 (green; N) are present in VAChT-labeled C boutons (red; L, O); " - Based on the known transmembrane topology of the protein, the "integral component of ... membrane" term was chosen. - The localization to the plasma membrane was inferred from the presumed role of Erbb4 as postsynaptic receptor for Neuregulin-1.. Experimental description: Fig.1: " NRG1-immunopositive spots decorated the soma and proximal dendrites of large MNs at a density of 16.20 ± 2.18/100 μm of somatic perimeter (n=67 somata from P90 mice). "
Gene products: Erbb4

Annotated activities:
1. activity of Erbb4 [PMID 24803543]
   occurs in: presynaptic membrane (part of spinal cord) [PMID 24803543]